dofetilide
Oryctolagus cuniculus, Comparative Toxicogenomics Database, MeSH C063533

Effects on cell and tissue processes:
- dofetilide results in decreased inward rectifier potassium channel activity, in Heart Ventricles, Muscle Cells, Cells, Cultured (PMID 30561737)
- dofetilide results in increased negative regulation of inward rectifier potassium channel activity, in Heart Ventricles, Muscle Cells, Cells, Cultured (PMID 30561737)
- dofetilide affects regulation of ventricular cardiac muscle cell action potential, in Heart Ventricles, Muscle Cells, Cells, Cultured (PMID 30561737)
